Glycolysis

Organism: Toxoplasma gondii ME49
Source: Library of Apicomplexan Metabolic Pathways (LAMP)

Glycolysis (glycose+lysis= breaking of glucose) is a sequence of 10 definite reactions which leads to breaking of glucose into pyruvate. This is the first of four steps of aerobic respiration. This cytosolic metabolic pathway produces a net gain of 2 ATPs. This step is also common to anaerobic respiration as it does not require O2. In anaerobic respiration, pyruvate will then be converted to lactate (e.g. skeletal musles) or ethanol and carbon dioxide (e.g. yeast) to re-oxidise electron carrier NADH to provide NAD+ for glycolysis.
The apicomplexan Toxoplasma gondii possesses all the ten enzymes of glycolysis in the genome. It also possesses 2 lactate dehydrogenase isoforms (converts pyruvate to lactate). The lactate dehydrogenases are expressed in stage specific manner, LDH1 is tachyzoite specific and LDH2 is bradyzoite specific [1, 2, 3]. These LDH isoforms also showed differences in substrate specificities between them and in comparison to Plasmodium LDH. They also showed differences in sensitivities to LDH inhibitors such as gossypol [4, 5]. In addition, it has been mentioned that the comparison of X-ray crystal structure of LDH1 with human muscle and heart-specific isoforms shows significant differences in residues in active site. This suggests it will make a good drug target for encephalitis and other complications of Toxoplasmosis in immuno-compromised patients [5]. The absence of two subunits of ATP synthase and the presence of lactate dehydrogenase in P. falciparum suggests that it relies mainly on glycolysis for ATP generation. It has also been demonstrated in intra-erythrocytic stage P. falciparum that all the glucose consumed are converted to fermentation products [6]. Although electron transport chain is functional and essential for ATP production at least in tachyzoite [7], it is not exactly known of the role of different metabolic pathways in ATP generation in T. gondii. The glycolysis and anaerobic fermentation may also be the main source of ATP in other life cycle stages.
The enzymes NAD-dependent glycerol-3-phosphate dehydrogenase and FAD-dependent glycerol-3-phophate dehydrogenase which catalyse bidirectional conversion of glycerol-3-phosphate to glycerone phosphate were added to glycolysis pathway in MPMP. This is because the reaction catalysed by these enzymes will lead to increased glycolytic intermediate glycerone phosphate, which will increase pyruvate and ATP production via the actions of triose phosphate isomerise and enzymes downstream of it. The above mentioned enzymes and other enzymes added in MPMP glycolysis pathway such as aldehyde reductase, phosphoglucomutase and acylphosphatase are also present in T. gondii and added to the pathway here. In addition, gluconeogenesis enzyme, fructose bisphosphatase (absent in P. falciparum) is present in T. gondii and added to the glycolysis pathway. The enzyme glycerol kinase, present in P. falciparum glycolysis pathway is absent in Toxoplasma genome.
The three dimensional models and phylogeny analysis showed that the enzymes enolase and glucose-6-phosphate isomerise are related to plant homologues rather than animal enzymes suggesting that they can also be possible drug targets [8]. The enolase isoform ENO2 is tachyzoite specific and ENO1 is bradyzoite specific. The labelling experiments showed more intense staining of both isoforms in nucleus compared to cytosol in proliferating phases of all life cycle stages. When compared to cytosol, weaker nuclear staining was observed in mature phases suggesting the nuclear role of enolase in regulation of transcription/cell division in addition to its role in glycolysis [3]. The same has also been observed with P. falciparum enolase, which also localises to nucleus, vacuole and merozoite surface in addition to cytosol [9].
The pyrophosphate-dependent activity of phosphofructokinase enzyme was observed in three Apicomplexa parasites, T. gondii, Eimeria tenella and Cryptosporidium parvum in the early nineties. The Toxoplasma enzyme was identified and purified to near homogeneity from extracts and the enzymes assays were carried out identify substrate specificities and kinetic properties [10]. This enzyme catalyses the reaction in both forward and reverse directions with pyrophosphate as co-substrate. None of the nucleoside phosphates including ATP was able to act as either phosphate donor or effector for the enzyme. The enzyme activity is dependent on Mg(2+) ions. This pyrophosphate specific enzyme was also characterised in other apicomplexans Eimeria [11] and Cryptosporidium [12]. All showed activity with pyrophosphate and not with ATP. These protozoan enzymes are homodimers and are not allosterically regulated.

Sources and fates of metabolites:
- substrate alpha-D-Glucose, from Host, Starch and galactose metabolism
- product alpha-D-Glucose-6P, used in Pentose phosphate cycle, Starch and galactose metabolism
- substrate alpha-D-Glucose-1P, from Starch and galactose metabolism, Pyrimidine metabolism
- substrate beta-D-Fructose-6P, from Pentose phosphate cycle
- product beta-D-Fructose-6P, used in Pentose phosphate cycle, Aminosugars metabolism, Starch and galactose metabolism
- substrate Glyceraldehyde-3P, from Pentose phosphate cycle
- product Glyceraldehyde-3P, used in Pentose phosphate cycle, Pyridoxal phosphate (vitamin B6) metabolism
- substrate Phosphoenolpyruvate, from Pyruvate metabolism, Shikimate metabolism
- substrate Pyruvate, from Pyruvate metabolism, Alanine metabolism
- substrate sn-glycerol-3P, from Phosphatidylethanolamine and phosphatidylserine metabolism
- substrate Glycerone-P, from Fatty acid synthesis in the apicoplast
- substrate Lactate, from Host

Enzymes:
- Aldehyde reductase; EC Number: 1.1.1.21; Gene id: TGME49_208040
- Lactate dehydrogenase (LDH1); EC Number: 1.1.1.27; Gene id: TGME49_232350; Protein localisation: Cytosol; Inner membrane complex; Localisation data source: Apiloc; Previous publication
- Lactate dehydrogenase (LDH2); EC Number: 1.1.1.27; Gene id: TGME49_291040; Protein localisation: Cytosol; Mitochondria; Localisation data source: Apiloc; Previous publication
- Glycerol-3-phosphate dehydrogenase; EC Number: 1.1.1.8; Gene id: TGME49_307570; Protein localisation: Mitochondrion; Localisation data source: Previous publication
- Glycerol-3-phosphate dehydrogenase; EC Number: 1.1.1.8; Gene id: TGME49_210260
- Glycerol-3-phosphate dehydrogenase; EC Number: 1.1.5.3; Gene id: TGME49_263730; Protein localisation: Mitochondrion; Localisation data source: Previous publication
- Glyceraldehyde 3-P dehydrogenase; EC Number: 1.2.1.12; Gene id: TGME49_269190; Protein localisation: Endoplasmic reticulum; Mitochondrion; Localisation data source: Apiloc; Previous publication
- Glyceraldehyde 3-P dehydrogenase; EC Number: 1.2.1.12; Gene id: TGME49_289690; Protein localisation: Cytosol; Inner membrane complex; Mitochondrion; Localisation data source: Apiloc; Previous publication
- Hexokinase; EC Number: 2.7.1.1; Gene id: TGME49_265450; Protein localisation: Cytosol; Localisation data source: Apiloc; Previous publication
- Phosphofructokinase; EC Number: 2.7.1.90; Gene id: TGME49_226960; Protein localisation: Cytosol; Localisation data source: Apiloc; Previous publication
- Phosphofructokinase; EC Number: 2.7.1.90; Gene id: TGME49_240890; Protein localisation: Mitochondrion; Localisation data source: Previous publication
- Phosphofructokinase; EC Number: 2.7.1.90; Gene id: TGME49_281400; Protein localisation: Cytosol; Localisation data source: Previous publication
- Pyruvate kinase; EC Number: 2.7.1.40; Gene id: TGME49_256760; Protein localisation: Cytosol; Inner membrane complex; Apicoplast; Localisation data source: Apiloc; Previous publication
- Phosphoglycerate kinase; EC Number: 2.7.2.3; Gene id: TGME49_222020; Protein localisation: Apicoplast; Nucleus; Localisation data source: Apiloc; Previous publication
- Phosphoglycerate kinase; EC Number: 2.7.2.3; Gene id: TGME49_318230; Protein localisation: Cytosol; Localisation data source: Apiloc; Previous publication
- Fructose bisphosphatase; EC Number: 3.1.3.11; Gene id: TGME49_247510; Protein localisation: Cytosol; Localisation data source: Apiloc; Previous publication
- Fructose bisphosphatase; EC Number: 3.1.3.11; Gene id: TGME49_205380; Protein localisation: Cytosol; Localisation data source: Apiloc
- Acylphosphatase; EC Number: 3.6.1.7; Gene id: TGME49_258940
- Aldolase; EC Number: 4.1.2.13; Gene id: TGME49_236040; Protein localisation: Cytosol; Inner membrane complex; Golgi; Localisation data source: Apiloc; Previous publication
- Aldolase; EC Number: 4.1.2.13; Gene id: TGME49_236050
- Aldolase; EC Number: 4.1.2.13
- (release 8 gene model)
- other listed genes: 
- Enolase (ENO2); EC Number: 4.2.1.11; Gene id: TGME49_268850; Protein localisation: Nucleus; Cytosol; Mitochondrion?; Localisation data source: Apiloc; Previous publication
- Enolase (ENO1); EC Number: 4.2.1.11; Gene id: TGME49_268860; Protein localisation: Nucleus; Cytosol; Localisation data source: Apiloc; Previous publication
- Triose phosphate isomerase; EC Number: 5.3.1.1; Gene id: TGME49_225930; Protein localisation: Cytosol; Localisation data source: Apiloc; Previous publication
- Phosphoglucose isomerase; EC Number: 5.3.1.9; Gene id: TGME49_283780; Protein localisation: Cytosol; Localisation data source: Apiloc; Previous publication
- Phosphoglycerate mutase; EC Number: 5.4.2.1; Gene id: TGME49_222910; Protein localisation: Mitochondrion; Localisation data source: Previous publication
- Phosphoglycerate mutase; EC Number: 5.4.2.1; Gene id: TGME49_273030
- Phosphoglycerate mutase; EC Number: 5.4.2.1; Gene id: TGME49_297060; Protein localisation: Cytosol; Localisation data source: Apiloc; Previous publication
- Phosphoglycerate mutase; EC Number: 5.4.2.1; Gene id: TGME49_318190; Protein localisation: Cytosol; Localisation data source: Previous publication
- Phosphoglucomutase; EC Number: 5.4.2.2; Gene id: TGME49_285980; Protein localisation: Cytosol; Apical; Localisation data source: Apiloc; Previous publication
- Phosphoglucomutase; EC Number: 5.4.2.2; Gene id: TGME49_318580; Protein localisation: Cytosol; Mitochondrion; Localisation data source: Apiloc; Previous publication
- Monocarboxylate transporter; EC Number: none; Gene id: TGME49_233540
- Monocarboxylate transporter; EC Number: none; Gene id: TGME49_297245
- Facilitative glucose transporter (Hexose transporter); EC Number: none; Gene id: TGME49_214320; Protein localisation: Plasma membrane; Localisation data source: Apiloc; GO annotation
